SWI-SNF chromatin remodeling-related-BRCA1 complex

Organism: Homo sapiens

Subunits
Actin-like protein 6A (ACTL6A, UniProt O96019). Involved in transcriptional activation and repression of select genes by chromatin remodeling (alteration of DNA-nucleosome topology). Required for maximal ATPase activity of SMARCA4/BRG1/BAF190A and for association of the SMARCA4/BRG1/BAF190A containing remodeling complex BAF with chromatin/nuclear matrix. Belongs to the neural progenitors-specific chromatin remodeling complex (npBAF complex) and is required for the proliferation of neural progenitors. During neural development a switch from a stem/progenitor to a post-mitotic chromatin remodeling mechanism occurs as neurons exit the cell cycle and become committed to their adult state. The transition from proliferating neural stem/progenitor cells to post-mitotic neurons requires a switch in subunit composition of the npBAF and nBAF complexes. As neural progenitors exit mitosis and differentiate into neurons, npBAF complexes which contain ACTL6A/BAF53A and PHF10/BAF45A, are exchanged for homologous alternative ACTL6B/BAF53B and DPF1/BAF45B or DPF3/BAF45C subunits in neuron-specific complexes (nBAF). The npBAF complex is essential for the self-renewal/proliferative capacity of the multipotent neural stem cells. The nBAF complex along with CREST plays a role regulating the activity of genes essential for dendrite growth (By similarity). Component of the NuA4 histone acetyltransferase (HAT) complex which is involved in transcriptional activation of select genes principally by acetylation of nucleosomal histones H4 and H2A. This modification may both alter nucleosome - DNA interactions and promote interaction of the modified histones with other proteins which positively regulate transcription. This complex may be required for the activation of transcriptional programs associated with oncogene and proto-oncogene mediated growth induction, tumor suppressor mediated growth arrest and replicative senescence, apoptosis, and DNA repair. NuA4 may also play a direct role in DNA repair when recruited to sites of DNA damage. Putative core component of the chromatin remodeling INO80 complex which is involved in transcriptional regulation, DNA replication and probably DNA repair.
Breast cancer type 1 susceptibility protein (BRCA1, UniProt P38398), EC 6.3.2.-. E3 ubiquitin-protein ligase that specifically mediates the formation of 'Lys-6'-linked polyubiquitin chains and plays a central role in DNA repair by facilitating cellular responses to DNA damage. It is unclear whether it also mediates the formation of other types of polyubiquitin chains. The E3 ubiquitin-protein ligase activity is required for its tumor suppressor function. The BRCA1-BARD1 heterodimer coordinates a diverse range of cellular pathways such as DNA damage repair, ubiquitination and transcriptional regulation to maintain genomic stability. Regulates centrosomal microtubule nucleation. Required for normal cell cycle progression from G2 to mitosis. Required for appropriate cell cycle arrests after ionizing irradiation in both the S-phase and the G2 phase of the cell cycle. Involved in transcriptional regulation of P21 in response to DNA damage. Required for FANCD2 targeting to sites of DNA damage. May function as a transcriptional regulator. Inhibits lipid synthesis by binding to inactive phosphorylated ACACA and preventing its dephosphorylation. Contributes to homologous recombination repair (HRR) via its direct interaction with PALB2, fine-tunes recombinational repair partly through its modulatory role in the PALB2-dependent loading of BRCA2-RAD51 repair machinery at DNA breaks. Component of the BRCA1-RBBP8 complex which regulates CHEK1 activation and controls cell cycle G2/M checkpoints on DNA damage via BRCA1-mediated ubiquitination of RBBP8.
Probable global transcription activator SNF2L2 (SMARCA2, UniProt P51531), EC 3.6.4.-. Transcriptional coactivator cooperating with nuclear hormone receptors to potentiate transcriptional activation. Belongs to the neural progenitors-specific chromatin remodeling complex (npBAF complex) and the neuron-specific chromatin remodeling complex (nBAF complex). During neural development a switch from a stem/progenitor to a postmitotic chromatin remodeling mechanism occurs as neurons exit the cell cycle and become committed to their adult state. The transition from proliferating neural stem/progenitor cells to postmitotic neurons requires a switch in subunit composition of the npBAF and nBAF complexes. As neural progenitors exit mitosis and differentiate into neurons, npBAF complexes which contain ACTL6A/BAF53A and PHF10/BAF45A, are exchanged for homologous alternative ACTL6B/BAF53B and DPF1/BAF45B or DPF3/BAF45C subunits in neuron-specific complexes (nBAF). The npBAF complex is essential for the self-renewal/proliferative capacity of the multipotent neural stem cells. The nBAF complex along with CREST plays a role regulating the activity of genes essential for dendrite growth (By similarity).
Transcription activator BRG1 (SMARCA4, UniProt P51532), EC 3.6.4.-. Transcriptional coactivator cooperating with nuclear hormone receptors to potentiate transcriptional activation. Component of the CREST-BRG1 complex, a multiprotein complex that regulates promoter activation by orchestrating a calcium-dependent release of a repressor complex and a recruitment of an activator complex. In resting neurons, transcription of the c-FOS promoter is inhibited by BRG1-dependent recruitment of a phospho-RB1-HDAC repressor complex. Upon calcium influx, RB1 is dephosphorylated by calcineurin, which leads to release of the repressor complex. At the same time, there is increased recruitment of CREBBP to the promoter by a CREST-dependent mechanism, which leads to transcriptional activation. The CREST-BRG1 complex also binds to the NR2B promoter, and activity-dependent induction of NR2B expression involves a release of HDAC1 and recruitment of CREBBP. Belongs to the neural progenitors-specific chromatin remodeling complex (npBAF complex) and the neuron-specific chromatin remodeling complex (nBAF complex). During neural development a switch from a stem/progenitor to a post-mitotic chromatin remodeling mechanism occurs as neurons exit the cell cycle and become committed to their adult state. The transition from proliferating neural stem/progenitor cells to post-mitotic neurons requires a switch in subunit composition of the npBAF and nBAF complexes. As neural progenitors exit mitosis and differentiate into neurons, npBAF complexes which contain ACTL6A/BAF53A and PHF10/BAF45A, are exchanged for homologous alternative ACTL6B/BAF53B and DPF1/BAF45B or DPF3/BAF45C subunits in neuron-specific complexes (nBAF). The npBAF complex is essential for the self-renewal/proliferative capacity of the multipotent neural stem cells. The nBAF complex along with CREST plays a role regulating the activity of genes essential for dendrite growth. SMARCA4/BAF190A may promote neural stem cell self-renewal/proliferation by enhancing Notch-dependent proliferative signals, while concurrently making the neural stem cell insensitive to SHH-dependent differentiating cues (By similarity). Acts as a corepressor of ZEB1 to regulate E-cadherin transcription and is required for induction of epithelial-mesenchymal transition (EMT) by ZEB1.
SWI/SNF-related matrix-associated actin-dependent regulator of chromatin subfamily B member 1 (SMARCB1, UniProt Q12824). Core component of the BAF (hSWI/SNF) complex. This ATP-dependent chromatin-remodeling complex plays important roles in cell proliferation and differentiation, in cellular antiviral activities and inhibition of tumor formation. The BAF complex is able to create a stable, altered form of chromatin that constrains fewer negative supercoils than normal. This change in supercoiling would be due to the conversion of up to one-half of the nucleosomes on polynucleosomal arrays into asymmetric structures, termed altosomes, each composed of 2 histones octamers. Stimulates in vitro the remodeling activity of SMARCA4/BRG1/BAF190A. Involved in activation of CSF1 promoter. Belongs to the neural progenitors-specific chromatin remodeling complex (npBAF complex) and the neuron-specific chromatin remodeling complex (nBAF complex). During neural development a switch from a stem/progenitor to a post-mitotic chromatin remodeling mechanism occurs as neurons exit the cell cycle and become committed to their adult state. The transition from proliferating neural stem/progenitor cells to post-mitotic neurons requires a switch in subunit composition of the npBAF and nBAF complexes. As neural progenitors exit mitosis and differentiate into neurons, npBAF complexes which contain ACTL6A/BAF53A and PHF10/BAF45A, are exchanged for homologous alternative ACTL6B/BAF53B and DPF1/BAF45B or DPF3/BAF45C subunits in neuron-specific complexes (nBAF). The npBAF complex is essential for the self-renewal/proliferative capacity of the multipotent neural stem cells. The nBAF complex along with CREST plays a role regulating the activity of genes essential for dendrite growth (By similarity). Plays a key role in cell-cycle control and causes cell cycle arrest in G0/G1.
SWI/SNF complex subunit SMARCC1 (SMARCC1, UniProt Q92922). Involved in transcriptional activation and repression of select genes by chromatin remodeling (alteration of DNA-nucleosome topology). May stimulate the ATPase activity of the catalytic subunit of the complex. Belongs to the neural progenitors-specific chromatin remodeling complex (npBAF complex) and the neuron-specific chromatin remodeling complex (nBAF complex). During neural development a switch from a stem/progenitor to a post-mitotic chromatin remodeling mechanism occurs as neurons exit the cell cycle and become committed to their adult state. The transition from proliferating neural stem/progenitor cells to post-mitotic neurons requires a switch in subunit composition of the npBAF and nBAF complexes. As neural progenitors exit mitosis and differentiate into neurons, npBAF complexes which contain ACTL6A/BAF53A and PHF10/BAF45A, are exchanged for homologous alternative ACTL6B/BAF53B and DPF1/BAF45B or DPF3/BAF45C subunits in neuron-specific complexes (nBAF). The npBAF complex is essential for the self-renewal/proliferative capacity of the multipotent neural stem cells. The nBAF complex along with CREST plays a role regulating the activity of genes essential for dendrite growth (By similarity).
SWI/SNF complex subunit SMARCC2 (SMARCC2, UniProt Q8TAQ2). Involved in transcriptional activation and repression of select genes by chromatin remodeling (alteration of DNA-nucleosome topology). Can stimulate the ATPase activity of the catalytic subunit of these complexes. May be required for CoREST dependent repression of neuronal specific gene promoters in non-neuronal cells. Belongs to the neural progenitors-specific chromatin remodeling complex (npBAF complex) and the neuron-specific chromatin remodeling complex (nBAF complex). During neural development a switch from a stem/progenitor to a post-mitotic chromatin remodeling mechanism occurs as neurons exit the cell cycle and become committed to their adult state. The transition from proliferating neural stem/progenitor cells to post-mitotic neurons requires a switch in subunit composition of the npBAF and nBAF complexes. As neural progenitors exit mitosis and differentiate into neurons, npBAF complexes which contain ACTL6A/BAF53A and PHF10/BAF45A, are exchanged for homologous alternative ACTL6B/BAF53B and DPF1/BAF45B or DPF3/BAF45C subunits in neuron-specific complexes (nBAF). The npBAF complex is essential for the self-renewal/proliferative capacity of the multipotent neural stem cells. The nBAF complex along with CREST plays a role regulating the activity of genes essential for dendrite growth (By similarity).
SWI/SNF-related matrix-associated actin-dependent regulator of chromatin subfamily D member 2 (SMARCD2, UniProt Q92925). Involved in transcriptional activation and repression of select genes by chromatin remodeling (alteration of DNA-nucleosome topology).
SWI/SNF-related matrix-associated actin-dependent regulator of chromatin subfamily E member 1 (SMARCE1, UniProt Q969G3). Involved in transcriptional activation and repression of select genes by chromatin remodeling (alteration of DNA-nucleosome topology). Belongs to the neural progenitors-specific chromatin remodeling complex (npBAF complex) and the neuron-specific chromatin remodeling complex (nBAF complex). During neural development a switch from a stem/progenitor to a post-mitotic chromatin remodeling mechanism occurs as neurons exit the cell cycle and become committed to their adult state. The transition from proliferating neural stem/progenitor cells to post-mitotic neurons requires a switch in subunit composition of the npBAF and nBAF complexes. As neural progenitors exit mitosis and differentiate into neurons, npBAF complexes which contain ACTL6A/BAF53A and PHF10/BAF45A, are exchanged for homologous alternative ACTL6B/BAF53B and DPF1/BAF45B or DPF3/BAF45C subunits in neuron-specific complexes (nBAF). The npBAF complex is essential for the self-renewal/proliferative capacity of the multipotent neural stem cells. The nBAF complex along with CREST plays a role regulating the activity of genes essential for dendrite growth (By similarity). Required for the coactivation of estrogen responsive promoters by Swi/Snf complexes and the SRC/p160 family of histone acetyltransferases (HATs). Also specifically interacts with the CoREST corepressor resulting in repression of neuronal specific gene promoters in non-neuronal cells.